Caption: Schematic representation of the effects of (p)ppGpp accumulation in Mycobacterium tuberculosis: the inhibition of the exopolyphosphatases PPX1 and PPX2 leads to poly P accumulation and to the activation of the mprAB-sigE-relmtb signaling pathway. Poly P accumulation is enhanced by the induction of ppk1.
Paper: Tolerance and Persistence to Drugs: A Main Challenge in the Fight Against Mycobacterium tuberculosis. Francesca Boldrin, et al. Front Microbiol. 2020;11:1924. PMC7479264, F4
Pathway figure: Effects of (p)ppGpp accumulation in Mycobacterium tuberculosis: the inhibition of the exopolyphosphatases PPX1 and PPX2 leads to poly P accumulation and to the activation of the mprAB-sigE-relmtb signaling pathway
